EC 1.1.3.38, vanillyl-alcohol oxidase (SABIO-RK enzyme)
Other names: vanillyl alcohol:oxygen oxidoreductase; 4-hydroxy-2-methoxybenzyl alcohol oxidase
Class: Oxidoreductases > Acting on the CH-OH group of donors > With oxygen as acceptor

Reactions measured:
- O2 + 4-Hydroxy-3-methoxy-benzenemethanol <-> H2O2 + 4-Hydroxy-3-methoxy-benzaldehyde
- O2 + Creosol <-> H2O2 + 4-Hydroxy-3-methoxy-benzaldehyde
- O2 + Eugenol <-> H2O2 + Coniferyl alcohol
- O2 + 4-Cresol <-> H2O2 + 4-Hydroxybenzaldehyde
- O2 + 2-Amino-p-cresol <-> H2O2 + 2-Amino-4-hydroxybenzaldehyde
- O2 + 2-Methyl-p-cresol <-> H2O2 + 2-Methyl-4-hydroxybenzaldehyde
- O2 + 4-(Methoxymethyl)phenol <-> H2O2 + 4-Methyl-4-hydroxybenzaldehyde